ModelSEED biochemistry: EC 1.14.13 (part 2 of 9)

1155 reactions.

RXN-11956.c (rxn22269): NADH + O2 + H+ + 24-dehydrolophenol + FERRICYTOCHROME-B5 <=> H2O + NAD + 4alpha-hydroxymethyl-5alpha-cholesta-7,24-dien-3beta-ol + FERROCYTOCHROME-B5. EC 1.14.13.-; MetaCyc RXN-11956; not balanced as written (CI:-1)
RXN-11957.c (rxn22270): NADH + O2 + H+ + 4alpha-hydroxymethyl-5alpha-cholesta-7,24-dien-3beta-ol + FERRICYTOCHROME-B5 <=> 2 H2O + NAD + 4alpha-formyl-5alpha-cholesta-7,24-dien-3beta-ol + FERROCYTOCHROME-B5. EC 1.14.13.-; MetaCyc RXN-11957; not balanced as written (CI:-1)
RXN-11958.c (rxn22271): NADH + O2 + 4alpha-formyl-5alpha-cholesta-7,24-dien-3beta-ol + FERRICYTOCHROME-B5 <=> H2O + NAD + 4alpha-carboxy-5alpha-cholesta-7,24-dien-3beta-ol + FERROCYTOCHROME-B5. EC 1.14.13.-; MetaCyc RXN-11958; not balanced as written (CI:-1)
RXN-12155.c (rxn22473): 2 NADPH + O2 + Docosanoate => H2O + 2 NADP + 22-Hydroxydocosanoate. EC 1.14.13.-; MetaCyc RXN-12155; not balanced as written (CI:2)
RXN-12155.d (rxn22474): 2 NADPH + O2 + Docosanoate => H2O + 2 NADP + 22-Hydroxydocosanoate. EC 1.14.13.-; MetaCyc RXN-12155; not balanced as written (CI:2); obsolete duplicate of rxn22473, rxn22475
RXN-12155.r (rxn22475): 2 NADPH + O2 + Docosanoate => H2O + 2 NADP + 22-Hydroxydocosanoate. EC 1.14.13.-; MetaCyc RXN-12155; not balanced as written (CI:2); obsolete duplicate of rxn22473, rxn22474
RXN-12257.c (rxn22716): NADPH + O2 + H+ + Benzoate => NADP + 6-hydroxy-2-cyclohexen-one-carboxylate. EC 1.14.13.-; MetaCyc RXN-12257
RXN-12314.c (rxn22772): NADPH + O2 + artemisinic aldehyde => H2O + NADP + artemisinate. EC 1.14.13.-; KEGG R10025; MetaCyc RXN-12314; also called artemisinic-aldehyde,NADPH:oxygen 12-oxidoreductase
RXN-12421.c (rxn22887): NADPH + O2 + H+ + (+)-7-iso-JA-L-Ile => H2O + NADP + (3R, 7S)-12-OH-JA-Ile. EC 1.14.13.-; MetaCyc RXN-12421; Rhea 54808, 54809, 54810, 54811
RXN-12441.c (rxn22908): NADPH + O2 + H+ + Justicidin B => H2O + NADP + Diphyllin. EC 1.14.13.-; MetaCyc RXN-12441
(+)-alpha-santalene monooxygenase (rxn22970): NADPH + O2 + H+ + (+)-alpha-Santalene => H2O + NADP + alpha-Santalol. EC 1.14.13.-; MetaCyc RXN-12525
RXN-12597.c (rxn23032): NADPH + O2 + ent-kauran-17-oate => H2O + NADP + H+ + ent-kaur-19-al-17-oate. EC 1.14.13.-; MetaCyc RXN-12597; not balanced as written (CI:2)
RXN-12598.c (rxn23033): NADPH + O2 + ent-kaur-19-al-17-oate => H2O + NADP + ent-kauran-17,19-dioate. EC 1.14.13.-; MetaCyc RXN-12598
RXN-12599.c (rxn23034): NADPH + O2 + H+ + ent-Kaurene => H2O + NADP + ent-kauran-17-oate. EC 1.14.13.-; MetaCyc RXN-12599; not balanced as written (MI:H:-1/O:1|CI:-1)
RXN-12600.c (rxn23035): NADPH + O2 + ent-kaur-15-en-17-oate => H2O + NADP + H+ + ent-kaur-15-en-19-al-17-oate. EC 1.14.13.-; MetaCyc RXN-12600; not balanced as written (CI:2)
RXN-12601.c (rxn23036): NADPH + O2 + ent-kaur-15-en-19-al-17-oate => H2O + NADP + ent-kaur-15-en-17,19-dioate. EC 1.14.13.-; MetaCyc RXN-12601
RXN-12602.c (rxn23037): NADPH + O2 + H+ + ent-Isokaurene => H2O + NADP + ent-kaur-15-en-17-oate. EC 1.14.13.-; MetaCyc RXN-12602; not balanced as written (MI:H:-3/O:1|CI:-1)
RXN-12605.c (rxn23038): NADPH + O2 + 4-(5,5-dimethylcyclohex-1-en-1-yl)cyclohex-1-ene-1-carbaldehyde => H2O + NADP + 4-(5,5-dimethylcyclohex-1-en-1-yl)-cyclohex-1-ene-1-carboxylic acid. EC 1.14.13.-; MetaCyc RXN-12605
RXN-12652.c (rxn23080): NADPH + O2 + Pentalen-13-al => H2O + NADP + 1-deoxypentalenate. EC 1.14.13.-; MetaCyc RXN-12652
pentalenolactone F oxygenase (rxn23081): NADPH + O2 + H+ + pentalenolactone F => 2 H2O + NADP + PA 132. EC 1.14.13.-; MetaCyc RXN-12653
1-deoxy-11-oxopentalenate oxygenase (rxn23082): NADPH + O2 + H+ + 1-deoxy-11-oxopentalenate => H2O + NADP + pentalenolactone D. EC 1.14.13.-, 1.14.13.170; MetaCyc RXN-12654; Rhea 34635, 34636, 34637, 34638
RXN-12656.c (rxn23084): NADPH + O2 + H+ + (S)-beta-Macrocarpene => H2O + NADP + [4-(5,5-dimethylcyclohex-1-en-1-yl)-cyclohex-1-en-1-yl] methanol. EC 1.14.13.-; MetaCyc RXN-12656
RXN-12657.c (rxn23085): NADPH + O2 + H+ + [4-(5,5-dimethylcyclohex-1-en-1-yl)-cyclohex-1-en-1-yl] methanol => 2 H2O + NADP + 4-(5,5-dimethylcyclohex-1-en-1-yl)cyclohex-1-ene-1-carbaldehyde. EC 1.14.13.-; MetaCyc RXN-12657
1-deoxy-11-oxopentalenate monooxygenase (neopentalenolactone D producing) (rxn23089): NADPH + O2 + H+ + 1-deoxy-11-oxopentalenate => H2O + NADP + neopentalenolactone D. EC 1.14.13.-, 1.14.13.171; MetaCyc RXN-12661
30-hydroxy-beta-amyrin 11-hydroxylase (rxn23101): NADPH + O2 + H+ + 30-hydroxy-beta-amyrin => H2O + NADP + 11alpha,30-dihydroxy-beta-amyrin. EC 1.14.13.-; MetaCyc RXN-12683
cholesterol C26-monooxygenase (rxn23117): NADH + O2 + H+ + Cholesterol => H2O + NAD + 26-Hydroxycholesterol. EC 1.14.13.-; MetaCyc RXN-12701
androst-4-en-3,17-dione 9alpha hydroxylase (rxn23140): NADH + O2 + H+ + Androstenedione => H2O + NAD + 9alpha-hydroxy-4-androstene-3,17-dione. EC 1.14.13.-; MetaCyc RXN-12737; Rhea 45968, 45969, 45970, 45971
3-oxo-23,24-bisnorchol-4-en-22-CoA 9alpha-hydroxylase (rxn23141): NADH + O2 + H+ + 3-one-23,24-bisnorchol-4-en-22-yl-CoA => H2O + NAD + 9alpha-hydroxy-3-oxo-23,24-bisnorchol-4-en-22-CoA. EC 1.14.13.-; MetaCyc RXN-12738; Rhea 45980, 45981, 45982, 45983
3-oxo-23,24-bisnorchol-1,4-dien-22-CoA 9alpha-hydroxylase (rxn23142): NADH + O2 + H+ + 1,4-BNC-CoA => H2O + NAD + 9alpha-hydroxy-1,4-BNC-CoA. EC 1.14.13.-; MetaCyc RXN-12739; Rhea 45984, 45985, 45986, 45987
3-oxo-23,24-bisnorchol-4-en-22-oate 9alpha-hydroxylase (rxn23143): NADH + O2 + H+ + 3-one-23,24-bisnorchol-4-en-22-oate => H2O + NAD + 3-one-9-hydroxy-23,24-bisnorchol-4-en-22-oate. EC 1.14.13.-; MetaCyc RXN-12740; Rhea 45972, 45973, 45974, 45975
3-oxo-24-ethyl-cholest-4-ene C-26 monooxygenase (rxn23183): NADH + O2 + H+ + 3-oxo-24-ethyl-cholest-4-ene => H2O + NAD + 3-oxo-24-ethyl-26-hydroxy-cholest-4-ene. EC 1.14.13.-; MetaCyc RXN-12788
dimethylamine monooxygenase (formaldehyde-forming) (rxn23235): NADPH + O2 + H+ + (CH3)2NH => H2O + NADP + Formaldehyde + Methanamine. EC 1.14.13.-, 1.14.13.238; MetaCyc RXN-12901; Rhea 54828, 54829, 54830, 54831
8,8a-deoxyoleandolide monooxygenase (rxn23243): NADPH + O2 + 8,8a-Deoxyoleandolide => H2O + NADP + H+ + Oleandolide. EC 1.14.13.-; KEGG R06454; MetaCyc RXN-12913; not balanced as written (CI:2); obsolete duplicate of rxn04315
6-deoxyerythronolide B monooxygenase (rxn23248): NADPH + O2 + H+ + 6-Deoxyerythronolide B => H2O + NADP + Erythronolide B. EC 1.14.13.-, 1.14.13.188; KEGG R05270; MetaCyc RXN-12918; also called 6-deoxyerythronolide-B,NADPH:oxygen oxidoreductase
RXN-12989.c (rxn23292): NADPH + O2 + Tetrahomomethionine => H2O + NADP + N-hydroxy-tetrahomomethionine. EC 1.14.13.-; MetaCyc RXN-12989
RXN-12990.c (rxn23293): NADPH + O2 + H+ + N-hydroxyhexahomomethioniate => H2O + NADP + N,N-dihydroxyhexahomomethioniate. EC 1.14.13.-; MetaCyc RXN-12990
RXN-12991.c (rxn23294): H+ + N,N-dihydroxyhexahomomethioniate => H2O + CO2 + 9-Methylthiononanaldoxime. EC 1.14.13.-; MetaCyc RXN-12991; Rhea 25698, 25699, 25700, 25701
RXN-13003.c (rxn23305): NADPH + O2 + Pentahomomethionine => H2O + NADP + N-hydroxypentahomomethionine. EC 1.14.13.-; MetaCyc RXN-13003
RXN-13004.c (rxn23306): NADPH + O2 + H+ + N-hydroxypentahomomethionine => H2O + NADP + N,N-dihydroxypentahomomethionine. EC 1.14.13.-; MetaCyc RXN-13004
RXN-13005.c (rxn23307): H+ + N,N-dihydroxypentahomomethionine => H2O + CO2 + 8-Methylthiooctanaldoxime. EC 1.14.13.-; MetaCyc RXN-13005; Rhea 25743, 25744, 25745, 25746
RXN-13014.c (rxn23316): NADPH + O2 + Homomethionine => H2O + NADP + N-hydroxyhomomethionine. EC 1.14.13.-; MetaCyc RXN-13014
RXN-13015.c (rxn23317): NADPH + O2 + H+ + N-hydroxyhomomethionine => H2O + NADP + N,N-dihydroxyhomomethionine. EC 1.14.13.-; MetaCyc RXN-13015
RXN-13016.c (rxn23318): H+ + N,N-dihydroxyhomomethionine => H2O + CO2 + 4-Methylthiobutanaldoxime. EC 1.14.13.-; MetaCyc RXN-13016
RXN-13017.c (rxn23319): NADPH + O2 + Dihomomethionine => H2O + NADP + N-hydroxydihomomethionine. EC 1.14.13.-; MetaCyc RXN-13017
RXN-13019.c (rxn23320): NADPH + O2 + H+ + N-hydroxydihomomethionine => H2O + NADP + N,N-dihydroxydihomomethionine. EC 1.14.13.-; MetaCyc RXN-13019
RXN-13020.c (rxn23321): H+ + N,N-dihydroxydihomomethionine => H2O + CO2 + 5-Methylthiopentanaldoxime. EC 1.14.13.-; MetaCyc RXN-13020; Rhea 25706, 25707, 25708, 25709
RXN-13021.c (rxn23322): NADPH + O2 + Trihomomethionine => H2O + NADP + N-hydroxytrihomomethionine. EC 1.14.13.-; MetaCyc RXN-13021
RXN-13022.c (rxn23323): NADPH + O2 + H+ + N-hydroxytrihomomethionine => H2O + NADP + N, N-dihydroxytrihomomethionine. EC 1.14.13.-; MetaCyc RXN-13022
RXN-13023.c (rxn23324): H+ + N, N-dihydroxytrihomomethionine => H2O + CO2 + 6-Methylthiohexanaldoxime. EC 1.14.13.-; MetaCyc RXN-13023; Rhea 25719, 25720, 25721, 25722
RXN-13024.c (rxn23325): NADPH + O2 + H+ + N-hydroxy-tetrahomomethionine => H2O + NADP + N, N-dihydroxy-tetrahomomethionine. EC 1.14.13.-; MetaCyc RXN-13024
RXN-13025.c (rxn23326): H+ + N, N-dihydroxy-tetrahomomethionine => H2O + CO2 + 7-Methylthioheptanaldoxime. EC 1.14.13.-; MetaCyc RXN-13025; Rhea 25731, 25732, 25733, 25734
RXN-13027.c (rxn23327): NADPH + O2 + Hexahomomethionine => H2O + NADP + N-hydroxyhexahomomethioniate. EC 1.14.13.-; MetaCyc RXN-13027
RXN-13043.c (rxn23343): NADH + O2 + H+ + 3,6-diketocamphane => H2O + NAD + 5-Oxo-1,2-campholide. EC 1.14.13.-; MetaCyc RXN-13043
6-hydroxy-3-succinoyl-pyridine 3-monooxygenase (rxn23367): NADH + O2 + 3 H+ + 6-Hydroxy-3-succinoylpyridine => H2O + NAD + 4-Oxobutanoate + 2,5-Dihydroxypyridine. EC 1.14.13.-; MetaCyc RXN-13081; not balanced as written (CI:-2)
1,8-cineole 2-exo-monooxygenase (rxn23407): NADPH + O2 + H+ + 1,8-Cineol => H2O + NADP + 2-exo-hydroxy-1,8-cineole. EC 1.14.13.-; MetaCyc RXN-13133
1,8-cineole 2-endo-monooxygenase (rxn23410): NADPH + O2 + H+ + 1,8-Cineol => H2O + NADP + 2-endo-hydroxy-1,8-cineole. EC 1.14.13.-; MetaCyc RXN-13136
2-propylphenol-3-monooxygenase (rxn23424): NADH + O2 + H+ + 1-(2-hydroxyphenyl)propane => H2O + NAD + 1,2-benzenediol, 3-propyl-. EC 1.14.13.-; MetaCyc RXN-13151
2-isopropylphenol-3-monooxygenase (rxn23425): NADH + O2 + H+ + 1-hydroxy-2-isopropylbenzene => H2O + NAD + 3-Isopropylcatechol. EC 1.14.13.-; MetaCyc RXN-13152; Rhea 63520, 63521, 63522, 63523
trihydroybiphenyl 3'-monooxygenase (rxn23438): NADH + O2 + H+ + 2,2',3-Trihydroxybiphenyl => H2O + NAD + 2,2',3,3'-tetrahydroxybiphenyl. EC 1.14.13.-; MetaCyc RXN-13169; Rhea 63516, 63517, 63518, 63519
2,3-dihydroxybenzoate hydroxylase (rxn23441): NADH + O2 + 2 H+ + 2,3-Dihydroxybenzoate => H2O + NAD + CO2 + Pyrogallol. EC 1.14.13.-; MetaCyc RXN-13172
7-ketocholesterol synthase (rxn23478): NADPH + O2 + H+ + Provitamin D3 => H2O + NADP + 3beta-hydroxycholest-5-en-7-one. EC 1.14.13.-; MetaCyc RXN-13220
(+)-camphor 6-exo-hydroxylase (rxn23582): NADPH + O2 + H+ + D-Camphor => H2O + NADP + (+)-6-exo-hydroxycamphor. EC 1.14.13.-, 1.14.13.161; MetaCyc RXN-13324; Rhea 33043, 33044, 33045, 33046
(+)-camphor 6-exo-hydroxylase (rxn23583): NADPH + O2 + H+ + D-Camphor => H2O + NADP + (+)-6-exo-hydroxycamphor. EC 1.14.13.-, 1.14.13.161; MetaCyc RXN-13324; Rhea 33043, 33044, 33045, 33046; obsolete duplicate of rxn23582
protoviolaceinate synthase (rxn23602): NADPH + O2 + H+ + protodeoxyviolaceinate => H2O + NADP + protoviolaceinate. EC 1.14.13.-; MetaCyc RXN-13341; Rhea 49124, 49125, 49126, 49127
violaceinate synthase (rxn23603): NADPH + O2 + H+ + protoviolaceinate => H2O + NADP + violaceinate. EC 1.14.13.-; MetaCyc RXN-13342; Rhea 49120, 49121, 49122, 49123
deoxyviolaceinate synthase (rxn23605): NADPH + O2 + H+ + protodeoxyviolaceinate => H2O + NADP + deoxyviolaceinate. EC 1.14.13.-; MetaCyc RXN-13344; Rhea 49116, 49117, 49118, 49119
zeaxanthin 15,15'-isomerooxygenase (rxn23613): 2 NADH + 2 O2 + 2 H+ + Zeaxanthin => 2 H2O + 2 NAD + (3R)-11-cis-3-hydroxyretinal + (3R)-all-trans-3-hydroxyretinal. EC 1.14.13.-; MetaCyc RXN-13355
beta-carotene-isomerooxygenase (rxn23621): 2 NADH + 2 O2 + 2 H+ + beta-Carotene => 2 H2O + 2 NAD + Retinal + 11-cis-Retinal. EC 1.14.13.-; MetaCyc RXN-13364
premithramycin B monooxygenase (rxn23631): NADPH + O2 + 2 H+ + Premithramycin B => H2O + NADP + premithramycin B lactone. EC 1.14.13.-; MetaCyc RXN-13382
RXN-1541.c (rxn23710): NADPH + O2 + H+ + Naringenin => H2O + NADP + 2-Hydroxy-2,3-dihydrogenistein. EC 1.14.13.-; MetaCyc RXN-1541
RXN-2206.r (rxn23781): 2 NADPH + 2 O2 + 2 H+ + Homomethionine => 3 H2O + 2 NADP + CO2 + 4-Methylthiobutanaldoxime. EC 1.14.13.-; KEGG R08665; MetaCyc RXN-2206; also called homomethionine,NADPH:oxygen oxidoreductase (N-hydroxylating, decarboxylating); homomethionine,NADPH:oxygen oxidoreductase (N-hydroxylating,decarboxylating); obsolete duplicate of rxn13984
5-epiaristolochene 1-hydroxylase (rxn24012): NADPH + O2 + H+ + 5-Epiaristolochene => H2O + NADP + 1beta-hydroxy-5-epiaristolochene. EC 1.14.13.-; MetaCyc RXN-4801
RXN-5081.c (rxn24044): NADPH + (Z)-2-methylpropanal-oxime => H2O + NADP + H+ + Isobutyronitrile. EC 1.14.13.-; MetaCyc RXN-5081; not balanced as written (CI:2)
RXN-5082.c (rxn24045): NADPH + O2 + H+ + Isobutyronitrile => H2O + NADP + Acetone cyanhydrin. EC 1.14.13.-; MetaCyc RXN-5082
RXN-621.c (rxn24135): NADH + O2 + H+ + Dibenzothiophene => H2O + NAD + DBTO. EC 1.14.13.-; MetaCyc RXN-621
RXN-622.c (rxn24136): NADH + O2 + H+ + DBTO => H2O + NAD + DBTO2. EC 1.14.13.-; MetaCyc RXN-622
RXN-623.c (rxn24138): 2 NADH + O2 + H+ + DBTO2 => H2O + 2 NAD + 2'-Hydroxybiphenyl-2-sulfinate. EC 1.14.13.-; MetaCyc RXN-623
RXN-682.c (rxn24203): NADPH + O2 + 1,3-Propanediamine => H2O + NADP + N4-hydroxy-1-aminopropane. EC 1.14.13.M65; MetaCyc RXN-682
RXN-720.c (rxn24258): NADPH + O2 + H+ + Castasterone => H2O + NADP + Brassinolide. EC 1.14.13.-; MetaCyc RXN-720
RXN-7655.v (rxn24350): NADPH + O2 + H+ + 6,7,4'-Trihydroxyflavanone => H2O + NADP + 2,6,7,4'-Tetrahydroxyisoflavanone. EC 1.14.13.-, 1.14.13.86; KEGG R07715; MetaCyc RXN-7655; also called (isoflavanone-forming); 6,7,4'-trihydroxyflavanone,NADPH:oxygen oxidoreductase; 6,7,4'-trihydroxyflavanone,NADPH:oxygen oxidoreductase (hydroxylating, aryl migration); 6,7,4'-trihydroxyflavanone,NADPH:oxygen oxidoreductase (isoflavanone-forming); obsolete duplicate of rxn07529
RXN-7876.c (rxn24493): NADPH + O2 + H+ + Sitosterol => H2O + NADP + (22alpha)-hydroxy-sitosterol. EC 1.14.13.-; MetaCyc RXN-7876
RXN-7877.c (rxn24494): NADPH + O2 + H+ + delta5-Avenasterol => H2O + NADP + (22alpha)-hydroxy-isofucosterol. EC 1.14.13.-; MetaCyc RXN-7877
RXN-7878.c (rxn24495): NADPH + O2 + H+ + cholestanol => H2O + NADP + (22alpha)-hydroxy-cholestanol. EC 1.14.13.-; MetaCyc RXN-7878
RXN-8009.c (rxn24561): NADPH + O2 + H+ + Isoliquiritigenin => H2O + NADP + Butein. EC 1.14.13.-; MetaCyc RXN-8009
RXN-8009.v (rxn24562): NADPH + O2 + H+ + Isoliquiritigenin => H2O + NADP + Butein. EC 1.14.13.-; MetaCyc RXN-8009; obsolete duplicate of rxn24561
amorpha-4,11-diene 12 monooxygenase (rxn24580): NADPH + O2 + H+ + Amorpha-4,11-diene => H2O + NADP + artemisinic alcohol. EC 1.14.13.-, 1.14.13.158; KEGG R10023; MetaCyc RXN-8050; also called amorpha-4,11-diene,NADPH:oxygen oxidoreductase (12-hydroxylating)
artemisinic alcohol monooxygenase (rxn24581): NADPH + O2 + H+ + artemisinic alcohol => 2 H2O + NADP + artemisinic aldehyde. EC 1.14.13.-; KEGG R10024; MetaCyc RXN-8051; also called artemisinic-alcohol,NADPH:oxygen 12-oxidoreductase
RXN-8083.c (rxn24600): NADPH + O2 + H+ + beta-Amyrin => H2O + NADP + Sophoradiol. EC 1.14.13.-; MetaCyc RXN-8083
RXN-8085.c (rxn24602): NADPH + O2 + H+ + 24-Hydroxy-beta-amyrin => H2O + NADP + Soyasapogenol B. EC 1.14.13.-; MetaCyc RXN-8085
RXN-8510.c (rxn24969): NADPH + O2 + Abietal => H2O + NADP + Abietate. EC 1.14.13.-; MetaCyc RXN-8510
RXN-8515.c (rxn24972): NADPH + O2 + H+ + Levopimaradiene => H2O + NADP + levopimaradienol. EC 1.14.13.-; MetaCyc RXN-8515
RXN-8517.c (rxn24974): NADPH + O2 + H+ + levopimaradienol => H2O + NADP + levopiramadiene-diol. EC 1.14.13.-; MetaCyc RXN-8517
RXN-8518.c (rxn24975): NADPH + O2 + levopimaradienal => H2O + NADP + L-Pimaric acid. EC 1.14.13.-; MetaCyc RXN-8518
RXN-8519.c (rxn24976): NADPH + O2 + H+ + Neoabietadiene => H2O + NADP + neoabietadienol. EC 1.14.13.-; MetaCyc RXN-8519
RXN-8520.c (rxn24977): NADPH + O2 + H+ + neoabietadienol => H2O + NADP + neoabietadiene-diol. EC 1.14.13.-; MetaCyc RXN-8520
RXN-8522.c (rxn24979): NADPH + O2 + neoabietadienal => H2O + NADP + Neoabietic acid. EC 1.14.13.-; MetaCyc RXN-8522
RXN-8523.c (rxn24980): NADPH + O2 + H+ + Palustradiene => H2O + NADP + Palustradienol. EC 1.14.13.-; MetaCyc RXN-8523
RXN-8524.c (rxn24981): NADPH + O2 + H+ + Palustradienol => H2O + NADP + palustradiene-diol. EC 1.14.13.-; MetaCyc RXN-8524
RXN-8526.c (rxn24983): NADPH + O2 + Palustradienal => H2O + NADP + NSC 148945. EC 1.14.13.-; MetaCyc RXN-8526
RXN-8531.c (rxn24987): NADPH + O2 + H+ + dehydroabietadiene => H2O + NADP + dehydroabietadienol. EC 1.14.13.-; MetaCyc RXN-8531
RXN-8532.c (rxn24988): NADPH + O2 + H+ + dehydroabietadienol => H2O + NADP + dehydroabietadiene-diol. EC 1.14.13.-; MetaCyc RXN-8532
RXN-8534.c (rxn24990): NADPH + O2 + dehydroabietadienal => H2O + NADP + Dehydroabietate. EC 1.14.13.-; MetaCyc RXN-8534
RXN-8535.c (rxn24991): NADPH + O2 + H+ + Isopimara-7,15-diene => H2O + NADP + Isopimaradienol. EC 1.14.13.-; MetaCyc RXN-8535
RXN-8536.c (rxn24992): NADPH + O2 + H+ + Isopimaradienol => H2O + NADP + isopimara-7,15-diene-diol. EC 1.14.13.-; MetaCyc RXN-8536
RXN-8538.c (rxn24994): NADPH + O2 + Isopimaradienal => H2O + NADP + Isopimaric acid. EC 1.14.13.-; MetaCyc RXN-8538
RXN-8619.c (rxn25037): NADPH + O2 + H+ + (3R,6E)-Nerolidol => 2 H2O + NADP + (3E)-4,8-dimethyl-1,3,7-nonatriene + 1-buten-3-one. EC 1.14.13.-; MetaCyc RXN-8619
acetol monooxygenase (rxn25048): NADPH + O2 + Acetol => H2O + NADP + Acetate + Formaldehyde. EC 1.14.13.M34; MetaCyc RXN-8633
RXN-8695.c (rxn25077): NADPH + O2 + H+ + (+)-Pinoresinol => 2 H2O + NADP + (+)-piperitol. EC 1.14.13.-; MetaCyc RXN-8695
RXN-8696.c (rxn25078): NADPH + O2 + H+ + (+)-piperitol => 2 H2O + NADP + (+)-sesamin. EC 1.14.13.-; MetaCyc RXN-8696
RXN-8707.c (rxn25087): O2 + H+ + Tryptamine + NADH-P-OR-NOP <=> H2O + Serotonin + NAD-P-OR-NOP. EC 1.14.13.-; MetaCyc RXN-8707
RXN-8707.r (rxn25090): O2 + H+ + Tryptamine + NADH-P-OR-NOP <=> H2O + Serotonin + NAD-P-OR-NOP. EC 1.14.13.-; MetaCyc RXN-8707; obsolete duplicate of rxn25087
RXN-8735.c (rxn25113): NADPH + O2 + H+ + Deoxypodophyllotoxin => H2O + NADP + beta-peltatin. EC 1.14.13.-; MetaCyc RXN-8735
RXN-8797.c (rxn25160): H2O + NADPH + Mg-Protoporphyrin IX 13-monomethyl ester <=> NADP + 3 H+ + 13(1)-Hydroxy-Mg-protoporphyrin IX 13-monomethyl ester. EC 1.14.13.-; MetaCyc RXN-8797; not balanced as written (CI:4)
RXN-8798.c (rxn25161): NADPH + 13(1)-Hydroxy-Mg-protoporphyrin IX 13-monomethyl ester => NADP + 3 H+ + 13(1)-Oxo-Mg-protoporphyrin IX 13-monomethyl ester. EC 1.14.13.-; MetaCyc RXN-8798; not balanced as written (CI:4)
RXN-8799.c (rxn25162): NADPH + 13(1)-Oxo-Mg-protoporphyrin IX 13-monomethyl ester <=> NADP + 3 H+ + Divinylprotochlorophyllide. EC 1.14.13.-; MetaCyc RXN-8799; not balanced as written (CI:4)
RXN-9045.c (rxn25322): NADPH + O2 + H+ + (+)-delta-Cadinene => H2O + NADP + 8-hydroxy-(+)-delta-cadinene. EC 1.14.13.-; MetaCyc RXN-9045
RXN-9045.v (rxn25323): NADPH + O2 + H+ + (+)-delta-Cadinene => H2O + NADP + 8-hydroxy-(+)-delta-cadinene. EC 1.14.13.-; MetaCyc RXN-9045; obsolete duplicate of rxn25322
RXN-9224.c (rxn25458): NADPH + O2 + H+ + 2-heptaprenylphenol => H2O + NADP + 2-heptaprenyl-6-hydroxyphenol. EC 1.14.13.-; MetaCyc RXN-9224; Rhea 56120, 56121, 56122, 56123
RXN-9226.c (rxn25459): NADPH + O2 + H+ + 2-methoxy-6-(all-trans-heptaprenyl)phenol => H2O + NADP + 2-methoxy-6-all trans-heptaprenyl-2-methoxy-1,4-benzoquinol. EC 1.14.13.-; MetaCyc RXN-9226
RXN-9228.c (rxn25460): NADPH + O2 + H+ + 6-methoxy-3-methyl-2-all-trans-heptaprenyl-1,4-benzoquinol => H2O + NADP + 2-heptaprenyl-3-methyl-5-hydroxy-6-methoxy-1,4-benzoquinol. EC 1.14.13.-; MetaCyc RXN-9228
RXN-9232.c (rxn25462): NADPH + O2 + H+ + 2-decaprenylphenol => H2O + NADP + 2-decaprenyl-6-hydroxyphenol. EC 1.14.13.-; MetaCyc RXN-9232; Rhea 56116, 56117, 56118, 56119
RXN-9234.c (rxn25463): NADPH + O2 + H+ + 2-methoxy-6-(all-trans-decaprenyl)phenol => H2O + NADP + 2-methoxy-6-all trans-decaprenyl-2-methoxy-1,4-benzoquinol. EC 1.14.13.-; MetaCyc RXN-9234
RXN-9239.c (rxn25466): NADPH + O2 + H+ + 2-nonaprenylphenol => H2O + NADP + 2-nonaprenyl-6-hydroxyphenol. EC 1.14.13.-; MetaCyc RXN-9239; Rhea 56112, 56113, 56114, 56115
RXN-9277.c (rxn25474): NADPH + O2 + H+ + 3-Octaprenyl-4-hydroxybenzoate => H2O + NADP + 3,4-dihydroxy-5-all-trans-octaprenylbenzoate. EC 1.14.13.-; MetaCyc RXN-9277
RXN-9278.c (rxn25475): NADPH + O2 + H+ + Nonaprenyl-4-hydroxybenzoate => H2O + NADP + 3,4-dihydroxy-5-all-trans-nonaprenylbenzoate. EC 1.14.13.-; MetaCyc RXN-9278
RXN-9279.c (rxn25476): NADPH + O2 + H+ + 3-decaprenyl-4-hydroxybenzoate => H2O + NADP + 3,4-dihydroxy-5-all-trans-decaprenylbenzoate. EC 1.14.13.-; MetaCyc RXN-9279
RXN-9286.c (rxn25482): NADPH + O2 + H+ + 3-heptaprenyl-4-hydroxybenzoate => H2O + NADP + 3,4-dihydroxy-5-all-trans-heptaprenylbenzoate. EC 1.14.13.-; MetaCyc RXN-9286
RXN-9408.c (rxn25550): NADPH + O2 + H+ + Limonenes => H2O + NADP + Limonene-1-2-epoxides. EC 1.14.13.-, 1.14.13.107; MetaCyc RXN-9408
RXN-9631.c (rxn25714): O2 + Thalianol + NADH-P-OR-NOP <=> H2O + NAD-P-OR-NOP + Thalian-diols. EC 1.14.13.-; MetaCyc RXN-9631; not balanced as written (MI:H:-3/O:-1/R:4|CI:1)
RXN-9631.r (rxn25715): O2 + Thalianol + NADH-P-OR-NOP <=> H2O + NAD-P-OR-NOP + Thalian-diols. EC 1.14.13.-; MetaCyc RXN-9631; not balanced as written (MI:H:-3/O:-1/R:4|CI:1); obsolete duplicate of rxn25714
RXN-9641.c (rxn25731): (Z)-2-methylbutanal oxime => H2O + 2-methylbutyronitrile. EC 1.14.13.-; MetaCyc RXN-9641; Rhea 28614, 28615, 28616, 28617
RXN-9642.c (rxn25732): NADPH + O2 + H+ + 2-methylbutyronitrile => H2O + NADP + 2-Hydroxy-2-methylbutyronitriles. EC 1.14.13.-; MetaCyc RXN-9642
RXN-9703.c (rxn25774): O2 + H+ + Linoleate + NADH-P-OR-NOP <=> H2O + Vernolic acid + NAD-P-OR-NOP. EC 1.14.13.-; MetaCyc RXN-9703
RXN-9703.v (rxn25776): O2 + H+ + Linoleate + NADH-P-OR-NOP <=> H2O + Vernolic acid + NAD-P-OR-NOP. EC 1.14.13.-; MetaCyc RXN-9703; obsolete duplicate of rxn25774
dimethylsulfide hydroxylase (rxn25826): NADPH + O2 + H+ + Methyl sulfide => H2O + NADP + DMSO. EC 1.14.13.-, 1.14.13.M46; MetaCyc RXN-9766
dimethylsulfoxide hydroxylase (rxn25827): NADPH + O2 + H+ + DMSO => H2O + NADP + Dimethyl sulfone. EC 1.14.13.-; MetaCyc RXN-9767
RXN-9908.c (rxn25927): NADH + O2 + H+ + 1-chloro-3-methylbenzene => H2O + NAD + 3-chlorobenzyl alcohol. EC 1.14.13.-; MetaCyc RXN-9908
RXN3O-12.c (rxn26734): NADPH + O2 + H+ + 2-Hexaprenyl-6-methoxyphenol => H2O + NADP + 2-methoxy-6-all trans-hexaprenyl-2-methoxy-1,4-benzoquinol. EC 1.14.13.-; MetaCyc RXN3O-12; Rhea 44772, 44773, 44774, 44775
RXN3O-12.m (rxn26735): NADPH + O2 + H+ + 2-Hexaprenyl-6-methoxyphenol => H2O + NADP + 2-methoxy-6-all trans-hexaprenyl-2-methoxy-1,4-benzoquinol. EC 1.14.13.-; MetaCyc RXN3O-12; Rhea 44772, 44773, 44774, 44775; obsolete duplicate of rxn26734
RXN3O-58.c (rxn26747): NADPH + O2 + H+ + 3-Hexaprenyl-4-hydroxybenzoate => H2O + NADP + 3-Hexaprenyl-4,5-dihydroxybenzoate. EC 1.14.13.-; MetaCyc RXN3O-58
cis-abscisic alcohol monooxygenase (rxn26766): O2 + Abscisic alcohol + NAD-P-OR-NOP <=> H2O + (-)-ABA + NADH-P-OR-NOP. EC 1.14.13.-; MetaCyc RXN4FS-22; not balanced as written (CI:-2)
trans-abscisic alcohol monooxygenase (rxn26769): O2 + trans-ABA alcohol + NAD-P-OR-NOP <=> H2O + 2-trans-ABA + NADH-P-OR-NOP. EC 1.14.13.-; MetaCyc RXN4FS-23; not balanced as written (CI:-2)
1-deoxypentalenate monooxygenase (rxn27008): NADPH + O2 + H+ + 1-deoxypentalenate => H2O + NADP + pentalenate. EC 1.14.13.-; MetaCyc RXNMETA-12666
RXNQT-4309.r (rxn27031): 2 NADPH + 2 O2 + 2 H+ + Dihomomethionine => 3 H2O + 2 NADP + CO2 + 5-Methylthiopentanaldoxime. EC 1.14.13.-; KEGG R08670; MetaCyc RXNQT-4309; also called dihomomethionine,NADPH:oxygen oxidoreductase (N-hydroxylating, decarboxylating); dihomomethionine,NADPH:oxygen oxidoreductase (N-hydroxylating,decarboxylating); obsolete duplicate of rxn13986
RXNQT-4310.r (rxn27032): 2 NADPH + 2 O2 + 2 H+ + Trihomomethionine => 3 H2O + 2 NADP + CO2 + 6-Methylthiohexanaldoxime. EC 1.14.13.-; KEGG R08672; MetaCyc RXNQT-4310; also called trihomomethionine,NADPH:oxygen oxidoreductase (N-hydroxylating, decarboxylating); trihomomethionine,NADPH:oxygen oxidoreductase (N-hydroxylating,decarboxylating); obsolete duplicate of rxn14285
RXNQT-4311.r (rxn27033): 2 NADPH + 2 O2 + 2 H+ + Tetrahomomethionine => 3 H2O + 2 NADP + CO2 + 7-Methylthioheptanaldoxime. EC 1.14.13.-; KEGG R08673; MetaCyc RXNQT-4311; also called tetrahomomethionine,NADPH:oxygen oxidoreductase (N-hydroxylating, decarboxylating); tetrahomomethionine,NADPH:oxygen oxidoreductase (N-hydroxylating,decarboxylating); obsolete duplicate of rxn14305
RXNQT-4312.r (rxn27034): 2 NADPH + 2 O2 + 2 H+ + Pentahomomethionine => 3 H2O + 2 NADP + CO2 + 8-Methylthiooctanaldoxime. EC 1.14.13.-; KEGG R08674; MetaCyc RXNQT-4312; also called pentahomomethionine,NADPH:oxygen oxidoreductase (N-hydroxylating, decarboxylating); pentahomomethionine,NADPH:oxygen oxidoreductase (N-hydroxylating,decarboxylating); obsolete duplicate of rxn14237
RXNQT-4313.r (rxn27035): 2 NADPH + 2 O2 + 2 H+ + Hexahomomethionine => 3 H2O + 2 NADP + CO2 + 9-Methylthiononanaldoxime. EC 1.14.13.-; KEGG R08675; MetaCyc RXNQT-4313; also called hexahomomethionine,NADPH:oxygen oxidoreductase (N-hydroxylating, decarboxylating); hexahomomethionine,NADPH:oxygen oxidoreductase (N-hydroxylating,decarboxylating); obsolete duplicate of rxn14161
toluene-2-monooxygenase (rxn27335): NADH + O2 + H+ + Toluol => H2O + NAD + o-Cresol. EC 1.14.13.-; MetaCyc TOLUENE-2-MONOOXYGENASE-RXN; Rhea 20349, 20350, 20351, 20352
toluene-3-monooxygenase (rxn27336): NADH + O2 + H+ + Toluol => H2O + NAD + p-Cresol. EC 1.14.13.-; MetaCyc TOLUENE-3-MONOOXYGENASE-RXN, TOLUENE-4-MONOOXYGENASE-RXN; Rhea 41380, 41381, 41382, 41383
TOLUENE-4-MONOOXYGENASE-RXN.c (rxn27337): O2 + Toluol + Donor-H2 <=> H2O + p-Cresol + Acceptor. EC 1.14.13.-; MetaCyc TOLUENE-4-MONOOXYGENASE-RXN; not balanced as written (CPDFORMERROR)
Isoflavone synthase (rxn28820): NADPH + O2 + H+ + 6-hydroxyflavone <=> H2O + NADP + 4',2,6,7-tetrahydroxyisoflavone. EC 1.14.13.-
indole-3-pyruvate monooxygenase (rxn28899): NADPH + O2 + H+ + Indolepyruvate => H2O + NADP + CO2 + Indoleacetate. EC 1.14.13.-, 1.14.13.168; KEGG R10181; MetaCyc RXNDQC-2; Rhea 34331, 34332, 34333, 34334; also called indole-3-pyruvate,NADPH:oxygen oxidoreductase (1-hydroxylating, decarboxylating)
2-Hexaprenyl-6-methoxyphenol monooxygenase, mitochondrial (rxn30326): O2 + 2-Hexaprenyl-6-methoxyphenol => H2O + 2-Hexaprenyl-6-methoxy-1,4-benzoquinone. EC 1.14.13.-; KEGG R04982; BiGG 2HP6MPMOm; also called 2-Hexaprenyl-6-methoxyphenol monooxygenase; obsolete duplicate of rxn03390
1.14.13.70-RXN (rxn30557): 3 NADPH + 3 O2 + Obtusifoliol => 3 NADP + Formate + delta8,14 -Sterol. EC 1.14.13.70-; not balanced as written (MI:H:-6/O:-4|CI:2)
1.14.13.78-RXN (rxn30558): NADPH + O2 + ent-Kaurene => NADP + Kaurenol. EC 1.14.13.78-; not balanced as written (MI:H:-1/O:-1|CI:1)
1.14.13.79-RXN (rxn30559): NADPH + O2 + Kaurenic acid <=> NADP + (-)-Kaur-16-en-7beta-ol-19-oic acid. EC 1.14.13.79-; not balanced as written (MI:H:-1/O:-1|CI:1)
1.14.13.8-RXN (rxn30560): NADPH + O2 + N,N-Dimethylaniline <=> NADP + N,N-Dimethylaniline N-oxide. EC 1.14.13.8-; not balanced as written (MI:H:-1/O:-1|CI:1)
1.14.13.93-RXN (rxn30561): NADPH + O2 + (-)-ABA => NADP + 8'-Hydroxyabscisate. EC 1.14.13.93-; not balanced as written (MI:H:-1/O:-1|CI:1)
RXN-1405 (rxn30789): NADPH + O2 + Tryptamine => H2O + NADP + N-Hydroxyl-tryptamine. EC 1.14.13.-; KEGG R08604; MetaCyc RXN-1405; also called tryptamine,NADPH:oxygen oxidoreductase (N-hydroxylating); obsolete duplicate of rxn14082, rxn31860, rxn31864
BETA-OHASE 1 (BETA-HYDROXYLASE 1); beta-carotene hydroxylase (rxn31337): alpha-Carotene => Zeinoxanthin. EC 1.14.13.-, 1.14.13.129; KEGG R07530; also called BETA-OHASE 1 (BETA-HYDROXYLASE 1); beta-carotene hydroxylase; alpha-carotene,NADH:oxygen 3-oxidoreductase; not balanced as written (MI:O:1); obsolete duplicate of rxn07361
BETA-OHASE 1 (BETA-HYDROXYLASE 1); beta-carotene hydroxylase (rxn31339): beta-Carotene => beta-Cryptoxanthin. EC 1.14.13.-, 1.14.13.129; KEGG R07558; MetaCyc RXN-8025; also called BETA-OHASE 1 (BETA-HYDROXYLASE 1); beta-carotene hydroxylase; CrtZ; beta-carotene 3,3'-monooxygenase; not balanced as written (MI:O:1); obsolete duplicate of rxn07389
BETA-OHASE 1 (BETA-HYDROXYLASE 1); beta-carotene hydroxylase (rxn31340): beta-Cryptoxanthin => Zeaxanthin. EC 1.14.13.-, 1.14.13.129; KEGG R07559; MetaCyc RXN-8026; also called BETA-OHASE 1 (BETA-HYDROXYLASE 1); beta-carotene hydroxylase; CrtZ; beta-carotene,NADH:oxygen 3-oxidoreductase; not balanced as written (MI:O:1); obsolete duplicate of rxn07390
BETA-OHASE 1 (BETA-HYDROXYLASE 1); beta-carotene hydroxylase (rxn31341): Echinenone => 3-Hydroxyechinenone. EC 1.14.13.-, 1.14.13.129; KEGG R07561; also called BETA-OHASE 1 (BETA-HYDROXYLASE 1); beta-carotene hydroxylase; echinenone,NADH:oxygen 3'-oxidoreductase; not balanced as written (MI:O:1); obsolete duplicate of rxn07392
BETA-OHASE 1 (BETA-HYDROXYLASE 1); beta-carotene hydroxylase (rxn31342): Canthaxanthin => Adonirubin. EC 1.14.13.-, 1.14.13.129; KEGG R07568; also called BETA-OHASE 1 (BETA-HYDROXYLASE 1); beta-carotene hydroxylase; canthaxanthin,NADH:oxygen 3-oxidoreductase; not balanced as written (MI:O:1); obsolete duplicate of rxn07399
BETA-OHASE 1 (BETA-HYDROXYLASE 1); beta-carotene hydroxylase (rxn31343): 3-Hydroxyechinenone => Adonixanthin. EC 1.14.13.-, 1.14.13.129; KEGG R07569; also called 3'-hydroxyechinenone,NADH:oxygen 3-oxidoreductase; BETA-OHASE 1 (BETA-HYDROXYLASE 1); beta-carotene hydroxylase; not balanced as written (MI:O:1); obsolete duplicate of rxn07400
BETA-OHASE 1 (BETA-HYDROXYLASE 1); beta-carotene hydroxylase (rxn31344): Adonirubin => Astaxanthin. EC 1.14.13.-, 1.14.13.129; KEGG R07572; also called BETA-OHASE 1 (BETA-HYDROXYLASE 1); beta-carotene hydroxylase; phoenicoxanthin,NADH:oxygen 3'-oxidoreductase; not balanced as written (MI:O:1); obsolete duplicate of rxn07403
BETA-OHASE 1 (BETA-HYDROXYLASE 1); beta-carotene hydroxylase (rxn31353): alpha-Cryptoxanthin => Lutein. EC 1.14.13.-; also called BETA-OHASE 1 (BETA-HYDROXYLASE 1); beta-carotene hydroxylase; not balanced as written (MI:O:1)
R_R05488_c (rxn31473): NADPH + O2 + FAD + 3 H+ + Styrene => H2O + NADP + FADH2 + Styrene oxide. EC 1.14.13.-; KEGG R05488; not balanced as written (CI:-2); obsolete duplicate of rxn06921
Monophenol,L-dopa:oxygen oxidoreductase (rxn31661): H2O + NAD + Dopamine => NADH + O2 + ADP + Tyramine. EC 1.14.13.-; not balanced as written (MI:C:-10/H:-11/N:-5/O:-10/P:-2|CI:4)
nitrile,NADPH:oxygen oxidoreductase (rxn31669): NADPH + O2 + 2 ADP + R-CN <=> H2O + NADP + Cyanohydrin. EC 1.14.13.-; not balanced as written (MI:C:-19/H:-22/N:-10/O:-20/P:-4/R:1|CI:7)